Organism: Saccharomyces cerevisiae S288C
EC: 6.3.5.1
Location: Cytoplasmic
General function: Involved in NAD+ synthase (glutamine-hydrolyzing) activity
Specific function: ATP + deamido-NAD(+) + L-glutamine + H(2)O = AMP + diphosphate + NAD(+) + L-glutamate

## Reactions
Adenosine triphosphate + deamido-NAD(+) + water + L-Glutamine => NAD + hydron + Adenosine monophosphate + Pyrophosphate + L-Glutamic acid
Adenosine triphosphate + Ammonium + deamido-NAD(+) => Adenosine monophosphate + Pyrophosphate + NAD + hydron

## Pathways
NAD metabolism (PW002421); Nicotinate and nicotinamide metabolism (ec00760)

## Metabolites
L-Glutamine; Adenosine monophosphate; Adenosine triphosphate; NAD; Pyrophosphate; L-Glutamic acid; deamido-NAD(+); NAD(+); Ammonium; hydron; water

## Gene Ontology
Function: ligase activity; ligase activity, forming carbon-nitrogen bonds; carbon-nitrogen ligase activity, with glutamine as amido-N-donor; binding; nucleoside binding; purine nucleoside binding; adenyl nucleotide binding; adenyl ribonucleotide binding; ATP binding; hydrolase activity; hydrolase activity, acting on carbon-nitrogen (but not peptide) bonds; catalytic activity; NAD+ synthase (glutamine-hydrolyzing) activity
Process: metabolic process; cofactor metabolic process; coenzyme metabolic process; coenzyme biosynthetic process; pyridine nucleotide biosynthetic process; nitrogen compound metabolic process; nicotinamide nucleotide biosynthetic process; NAD biosynthetic process; cellular metabolic process

## References
PMID 8091229, PMID 14562106

Protein: Glutamine-dependent NAD(+) synthetase (QNS1, YHR074W, UniProt P38795); also called NAD(+) synthase [glutamine-hydrolyzing]